A KEGG ortholog group

Pathways
- Cytokine-cytokine receptor interaction (map04060)
- JAK-STAT signaling pathway (map04630)

Functional classification
- KEGG Orthology (KO) > Brite Hierarchies > Protein families: signaling and cellular processes > Cytokine receptors
- KEGG Orthology (KO) > Brite Hierarchies > Protein families: signaling and cellular processes > CD molecules
- Cytokine receptors > Interleukin receptor families > IL3 receptor family
- CD molecules > Proteins

Name of this ortholog: interleukin 13 receptor alpha-2
KEGG ortholog K05077
Symbol: IL13RA2, CD213A2

Genes in model organisms
- Homo sapiens (human): IL13RA2
- Mus musculus (house mouse): Il13ra2
- Rattus norvegicus (rat): Il13ra2
- Danio rerio (zebrafish): il13ra2

References
- Caput D et al. Cloning and characterization of a specific interleukin (IL)-13 binding protein structurally related to the IL-5 receptor alpha chain. J Biol Chem 271:16921-6 (1996) PMID:8663118
- Arima K et al. Characterization of the interaction between interleukin-13 and interleukin-13 receptors. J Biol Chem 280:24915-22 (2005) doi:10.1074/jbc.M502571200
